Pathway figure: Glycolytic metabolic pathway in tumour growth
Paper: “Friends or foes”: a new perspective of tumour metabolic transcriptional modification. Tong Shi, et al. Cell Death Dis. 2025 Dec;16(1). PMC11833121, F1
Possible Homo sapiens genes, matched automatically to the figure's text: ATP8A2, LARGE1, WDTC1, HK1, GCK, HK2, HK3, GPI, GNPDA1, PFKM, TBX19, GAPDH, GAPDHP44, PGAM1, PGAM2, PTPN5

Caption: Tumour tissue is often accompanied by abnormal blood vessel growth to supply more energy. Free glucose is taken up by cells from the tumour microenvironment and is ultimately converted into lactate through the catalysis of key enzymes such as HK2, PFK1, and PK, causing the further acidification of the tumour microenvironment. Abnormal blood vessel growth leads to hyperactivation of glycolytic function in tumours, further producing more ATP and metabolic byproducts that promote angiogenesis. This figure is created with BioRender.com
